RHEA:40295: hexadecanedioate + ATP + CoA = hexadecanedioyl-CoA + AMP + diphosphate

Left side:
- hexadecanedioate [hexadecanedioate(2−)]: CHEBI:76276; formula C16H28O4, charge -2; SMILES O=C([O-])CCCCCCCCCCCCCCC(=O)[O-]
- ATP [ATP(4−)]: CHEBI:30616; formula C10H12N5O13P3, charge -4; SMILES Nc1ncnc2c1ncn2[C@@H]1O[C@H](COP(=O)([O-])OP(=O)([O-])OP(=O)([O-])[O-])[C@@H](O)[C@H]1O
- CoA [coenzyme A(4−)]: CHEBI:57287; formula C21H32N7O16P3S, charge -4; SMILES CC(C)(COP(=O)([O-])OP(=O)([O-])OC[C@H]1O[C@@H](n2cnc3c(N)ncnc32)[C@H](O)[C@@H]1OP(=O)([O-])[O-])[C@@H](O)C(=O)NCCC(=O)NCCS
Right side:
- hexadecanedioyl-CoA [hexadecanedioyl-CoA(5−)]: CHEBI:77085; formula C37H59N7O19P3S, charge -5; SMILES CC(C)(COP(=O)([O-])OP(=O)([O-])OC[C@H]1O[C@@H](n2cnc3c(N)ncnc32)[C@H](O)[C@@H]1OP(=O)([O-])[O-])[C@@H](O)C(=O)NCCC(=O)NCCSC(=O)CCCCCCCCCCCCCCC(=O)[O-]
- AMP [adenosine 5'-monophosphate(2−)]: CHEBI:456215; formula C10H12N5O7P, charge -2; SMILES Nc1ncnc2c1ncn2[C@@H]1O[C@H](COP(=O)([O-])[O-])[C@@H](O)[C@H]1O
- diphosphate [diphosphate(3−)]: CHEBI:33019; formula HO7P2, charge -3; SMILES O=P([O-])([O-])OP(=O)([O-])O
Reaction SMILES (left to right): O=C([O-])CCCCCCCCCCCCCCC(=O)[O-].NC1=NC=NC2=C1N=CN2[C@@H]1O[C@H](COP(=O)([O-])OP(=O)([O-])OP(=O)([O-])[O-])[C@@H](O)[C@H]1O.CC(C)(COP(=O)([O-])OP(=O)([O-])OC[C@H]1O[C@@H](N2C=NC3=C2N=CN=C3N)[C@H](O)[C@@H]1OP(=O)([O-])[O-])[C@@H](O)C(=O)NCCC(=O)NCCS>>CC(C)(COP(=O)([O-])OP(=O)([O-])OC[C@H]1O[C@@H](N2C=NC3=C2N=CN=C3N)[C@H](O)[C@@H]1OP(=O)([O-])[O-])[C@@H](O)C(=O)NCCC(=O)NCCSC(=O)CCCCCCCCCCCCCCC(=O)[O-].NC1=NC=NC2=C1N=CN2[C@@H]1O[C@H](COP(=O)([O-])[O-])[C@@H](O)[C@H]1O.O=P([O-])([O-])OP(=O)([O-])O
Status: approved, chemically balanced.
Gene Ontology function: GO:0047851 dicarboxylate-CoA ligase activity
Specific form of: a dicarboxylate + ATP + CoA = omega-dicarboxyl-CoA + AMP + diphosphate (RHEA:14289)

Literature: PMID:4062873
